Pathway figure: Bigenic mouse model of FSGS reveals perturbed pathways in podocytes, mesangial cells and endothelial cells
Paper: A bigenic mouse model of FSGS reveals perturbed pathways in podocytes, mesangial cells and endothelial cells. Andrew S. Potter, et al. PLoS One. 2019;14(8):e0216261. PMC6713350, Fig 5
Candidate Homo sapiens genes, from OCR of the figure and alias matching: CD53, DOCK6, LBH, PLCB3, STAT6, VEGFB, SBNO2, LSP1, AGER, ARPC1B, F2R, CD300A, TSHB, BMP4, ADAM15, TLR3, CD74, SNAI2, SERPINE1, PRKCD, RARA, STS, CDK6, TNC, AXL, SPON2, STK40, GPC3, MAP4K4, MGP, MLKL, ECM1, CD248, WHR1, CDK17, NID2, SOST, SGCB, NRP2, CCNB2, MYLK, CXCL12

Caption: Red hexagons represent upregulated genes in mutant podocytes. Molecular functions (Protein kinase activity), Biological processes (response to wounding, regulation of cell adhesion, regulation of MAPK cascade, macrophage cytokine production), Cellular components (extracellular matrix), Pathways (AGE-RAGE signaling pathway in diabetic complications), Computational (neighborhood of STAT6) and Co-expression (genes defining epithelial-mesenchymal transition), as determined using ToppGene (Toppgene.cchmc.org).
